Koduru2022 - Lactobacillus salivarius ATCC 11741 (BioModels MODEL2210190008): Glycolysis / Gluconeogenesis
Organism: Ligilactobacillus salivarius DSM 20555 = ATCC 11741
27 reactions and 23 genes.

1. fructokinase (FRUK), EC 2.7.1.56
   ATP + D-Fructose => ADP + D-Fructose 6-phosphate + H+  (cytoplasm)
   Genes: COBRAProtein187

2. phosphofructokinase (PFK), EC 2.7.1.11
   ATP + D-Fructose 6-phosphate => ADP + D-Fructose 1,6-bisphosphate + H+  (cytoplasm)
   Genes: COBRAProtein351

3. fructose-bisphosphate aldolase (FBA), EC 4.1.2.13
   D-Fructose 1,6-bisphosphate <=> Dihydroxyacetone phosphate + Glyceraldehyde 3-phosphate  (cytoplasm)
   Genes: COBRAProtein177 or COBRAProtein176

4. triose-phosphate isomerase (TPI), EC 5.3.1.1
   Dihydroxyacetone phosphate <=> Glyceraldehyde 3-phosphate  (cytoplasm)
   Genes: COBRAProtein461

5. glyceraldehyde-3-phosphate dehydrogenase (NAD) (GAPD), EC 1.2.1.12
   Glyceraldehyde 3-phosphate + Nicotinamide adenine dinucleotide + Phosphate <=> 3-Phospho-D-glyceroyl phosphate + H+ + Nicotinamide adenine dinucleotide - reduced  (cytoplasm)
   Genes: COBRAProtein217

6. phosphoglycerate kinase (PGK), EC 2.7.2.3
   3-Phospho-D-glyceroyl phosphate + ADP <=> 3-Phospho-D-glycerate + ATP  (cytoplasm)
   Genes: COBRAProtein362

7. phosphoglycerate mutase (PGM), EC 5.4.2.1
   3-Phospho-D-glycerate <=> D-Glycerate 2-phosphate  (cytoplasm)
   Genes: COBRAProtein370 or COBRAProtein369 or COBRAProtein366 or COBRAProtein368 or COBRAProtein371 or COBRAProtein367

8. enolase (ENO), EC 4.2.1.11
   D-Glycerate 2-phosphate <=> H2O + Phosphoenolpyruvate  (cytoplasm)
   Genes: COBRAProtein172

9. pyruvate kinase (PYK), EC 2.7.1.40
   ADP + H+ + Phosphoenolpyruvate => ATP + Pyruvate  (cytoplasm)
   Genes: COBRAProtein422

10. pyruvate kinase (PYK2), EC 2.7.1.40
   H+ + Phosphoenolpyruvate + UDP => Pyruvate + UTP  (cytoplasm)
   Genes: COBRAProtein422

11. pyruvate kinase (PYK3), EC 2.7.1.40
   GDP + H+ + Phosphoenolpyruvate => GTP + Pyruvate  (cytoplasm)
   Genes: COBRAProtein422

12. pyruvate kinase (PYK4), EC 2.7.1.40
   CDP + H+ + Phosphoenolpyruvate => CTP + Pyruvate  (cytoplasm)
   Genes: COBRAProtein422

13. pyruvate kinase (PYK5), EC 2.7.1.40
   H+ + IDP + Phosphoenolpyruvate => ITP + Pyruvate  (cytoplasm)
   Genes: COBRAProtein422

14. dATP:pyruvate O2-phosphotransferase (PYK6), EC 2.7.1.40
   dADP + H+ + Phosphoenolpyruvate => dATP + Pyruvate  (cytoplasm)
   Genes: COBRAProtein422 Closed in the default model.

15. dATP:pyruvate O2-phosphotransferase (PYK7), EC 2.7.1.40
   dGDP + H+ + Phosphoenolpyruvate => dGTP + Pyruvate  (cytoplasm)
   Genes: COBRAProtein422 Closed in the default model.

16. D Fructose 1 6 bisphosphate 1 phosphohydrolase (FBP), EC 3.1.3.11
   D-Fructose 1,6-bisphosphate + H2O => D-Fructose 6-phosphate + Phosphate  (cytoplasm)
   Genes: COBRAProtein502

17. glucose-6-phosphate isomerase (PGI), EC 5.3.1.9
   D-Glucose 6-phosphate <=> D-Fructose 6-phosphate  (cytoplasm)
   Genes: COBRAProtein198

18. ADP D fructose 6 phosphate 1 phosphotransferase (PFK__adp_), EC 2.7.1.146
   ADP + D-Fructose 6-phosphate <=> AMP + D-Fructose 1,6-bisphosphate + H+  (cytoplasm)
   Genes: COBRAProtein164

19. hexokinase (D-glucose:ATP) (GLUK), EC 2.7.1.2
   ATP + D-Glucose => ADP + D-Glucose 6-phosphate + H+  (cytoplasm)
   Genes: COBRAProtein269

20. Glucose-6-phosphate isomerase (G6PI), EC 5.3.1.9
   D-Glucose 6-phosphate <=> beta-D-glucose 6-phosphate  (cytoplasm)
   Genes: COBRAProtein198

21. Glucose-6-phosphate isomerase (G6PI2), EC 5.3.1.9
   beta-D-glucose 6-phosphate => D-Fructose 6-phosphate  (cytoplasm)
   Genes: COBRAProtein198 Closed in the default model.

22. b-phosphoglucomutase (PGMT_B), EC 5.4.2.6
   beta-D-glucose 6-phosphate <=> beta-D-Glucose 1-phosphate  (cytoplasm)
   Genes: COBRAProtein373

23. alpha D Glucose 6 phosphate ketol isomerase (G6PKI), EC 5.1.3.15
   Glucose 6-phosphate <=> beta-D-glucose 6-phosphate  (cytoplasm)
   Genes: COBRAProtein198

24. phosphoglucomutase (PGMT), EC 5.4.2.2
   D-Glucose 1-phosphate <=> D-Glucose 6-phosphate  (cytoplasm)
   Genes: COBRAProtein372

25. Arbutin 6 phosphate glucohydrolase (AB6PGH), EC 3.2.1.86
   Arbutin 6-phosphate + H2O => D-Glucose 6-phosphate + Hydroquinone  (cytoplasm)
   Genes: COBRAProtein510

26. D glucose 6 phosphate aldose ketose isomerase (AG6PKI), EC 5.3.1.9
   Beta-D-Fructose 6-phosphate <=> Glucose 6-phosphate  (cytoplasm)
   Genes: COBRAProtein198

27. hexokinase (mannose:ATP) (MANK)
   ATP + D-Mannose => ADP + H+ + D-Mannose 6-phosphate  (cytoplasm)
   Genes: COBRAProtein588